Regulated entity: ANKRD11
Type: protein
Organism: Homo sapiens
Identifier: Q6UB99
Protein name: Ankyrin repeat domain-containing protein 11

Curated causal relations that act on it:
- TP53 (Cellular tumor antigen p53) increases the expression of ANKRD11 by transcriptional regulation.
  Evidence (PMID 18840648; Homo sapiens, MCF-7 cell): Ankyrin repeat domain 11, ANKRD11 (also known as ANR11 or ANCO1), was found to be a novel p53-interacting protein that enhanced the transcriptional activity of p53. In addition, ANKRD11 itself was found to be a novel p53 target gene. These findings demonstrate a role for ANKRD11 as a p53 coactivator and suggest the involvement of ANKRD11 in a regulatory feedback loop with p53.